Differentially expressed pathways in HCC stratified by WWOX/HIF1A ratio
Prognostic Significance of WWOX/HIF1A Ratio in Cancer Subtypes: Insights into Metabolism, ECM, and EMT. Izabela Baryła, et al. Biology (Basel). 2025 Sep;14(9). PMC12467568, F18

Differentially expressed pathways in HCC stratified by WWOX/HIF1A ratio. Key signalling pathways vary significantly with prognosis. Yellow indicates good prognosis, pink signifies poor prognosis, and green indicates genes with unchanged expression

Candidate Homo sapiens genes, from OCR of the figure and alias matching: HP, SUFU, MAK, FH, HEY, KIN
